AMP biosynthesis via salvage pathway in Caenorhabditis elegans

Class: Purine metabolism

Sub-pathway: AMP from adenine
Step 1 of 1: Adenine phosphoribosyltransferase, gene aprt-1, UniProt P91455, EC 2.4.2.7
  AMP + diphosphate = 5-phospho-alpha-D-ribose 1-diphosphate + adenine [RHEA:16609]
  Location: Cytoplasm
